# VK2809
Type: synthetic organic

Targets:
Thyroid hormone receptor-α [THRA] (agonist; pKi 7.4; human; PMID 18975928)
Thyroid hormone receptor-β [THRB] (agonist; pKi 8.5; human; PMID 18975928)